MNXR199277: reaction in the MetaNetX namespace

Reaction: Trehalose monomycolate (MNXM1562575) + Mycolic acid (MNXM1562577) = Trehalose dimycolate (MNXM1562576) + H2O (WATER)
Mass and charge balanced.

The same reaction in each source database:
- KEGG R13279: Trehalose dimycolate + H2O <=> Mycolic acid + Trehalose monomycolate
